Cyclic AMP efflux inhibitors as potential therapeutic agents for leukemia
Cyclic AMP efflux inhibitors as potential therapeutic agents for leukemia. Dominique R. Perez, et al. Oncotarget. 2016 Jun 7;7(23):33960-33982. PMC5085131, Figure 12

cAMP is produced by various pools of soluble and membrane-bound adenylyl cyclases (sAC and AC). Blocking cAMP efflux with ICE (1) triggers several signaling endpoints that are related to the modulation of pro-apoptotic and cell survival pathways. Here, we detected phosphorylation of CREB/ATF-1 (2), mitochondrial depolarization (3), effector caspases 3 and 7 activation (4), and apoptosis (5) in the form of annexin-V binding and cell membrane damage. Blocking adenylyl cyclase activity using selective inhibitor of soluble adenylyl cyclase (KH7) was sufficient to reduce effects of most potent compounds. Various molecular mechanisms are implicated in effects of cAMP on apoptosis induction. In AML cells pro-apoptotic protein Bim/BCL2L11 expression is up-regulated via CRE/CREB in a cAMP-dependent manner []. Induction of Bim represents a crucial event in the cAMP-induced apoptosis in murine T-cell lymphoma and human acute leukemia []. cAMP is also shown to inhibit MCL-1 protein transcription in human MM cells [] or human B-precursor cells []. Relocalization of the cytosolic sAC pool toward mitochondria leads to PKA activation and phosphorylation of the pro-apoptotic protein Bax that activates mitochondrial apoptotic pathway []. Also, cAMP is implicated in a regulation of NF-κB action [], which is a potential target in AML [].

Text mining of the figure suggests these Homo sapiens genes: ADCY6, ADCY5, MCL1, PRKAR1A, ADCY7, ADCY3, PRKACG, ADCY2, PRKACA, NMUR1, ADCY1, ADCY4, PRKAR2B, PRKACB, ADCY9, ADCY10, BAK1, ADCY8, BCL2L11, PRKAR2A, PRKAR1B, BAX
